levopimaradienal (cpd25390) in ModelSEED biochemistry

formula C20H30O, charge 0, mass 286.0; SMILES CC(C)C1=CC[C@H]2C(=C1)CCC1[C@]2(C)CCC[C@@]1(C)C=O; InChIKey QAOPEXQKBQUUSQ-UMQXSMKFSA-N

MetaCyc CPD-8707

Formed in:
- levopiramadiene-diol <=> H2O + levopimaradienal (rxn24973)
- NADP + 1-eicosanol => NADPH + 11 H+ + levopimaradienal (rxn36107, EC 1.1.1.71)
- NAD + 1-eicosanol => NADH + 11 H+ + levopimaradienal (rxn36108, EC 1.1.1.71)
- NADP + Abietol <=> NADPH + H+ + levopimaradienal (rxn36226, EC 1.1.1.71)
- NAD + Abietol <=> NADH + H+ + levopimaradienal (rxn36227, EC 1.1.1.71)
- NADP + levopimaradienol <=> NADPH + H+ + levopimaradienal (rxn36246, EC 1.1.1.71)
- NAD + levopimaradienol <=> NADH + H+ + levopimaradienal (rxn36247, EC 1.1.1.71)
- NADP + neoabietadienol <=> NADPH + H+ + levopimaradienal (rxn36256, EC 1.1.1.71)
- NAD + neoabietadienol <=> NADH + H+ + levopimaradienal (rxn36257, EC 1.1.1.71)
- NADP + Palustradienol <=> NADPH + H+ + levopimaradienal (rxn36258, EC 1.1.1.71)
- NAD + Palustradienol <=> NADH + H+ + levopimaradienal (rxn36259, EC 1.1.1.71)
- NADP + Isopimaradienol => NADPH + H+ + levopimaradienal (rxn36262, EC 1.1.1.71)
- NAD + Isopimaradienol => NADH + H+ + levopimaradienal (rxn36263, EC 1.1.1.71)
- NADPH + 2 H+ + (5Z,7E,9E,14Z,17Z)-Eicosapentaenoate => H2O + NADP + levopimaradienal (rxn36337, EC 1.2.1.5)
- NADH + 2 H+ + (5Z,7E,9E,14Z,17Z)-Eicosapentaenoate => H2O + NAD + levopimaradienal (rxn36338, EC 1.2.1.5)
- NADPH + 2 H+ + Eicosapentaenoic acid => H2O + NADP + levopimaradienal (rxn36351, EC 1.2.1.5)
- NADH + 2 H+ + Eicosapentaenoic acid => H2O + NAD + levopimaradienal (rxn36352, EC 1.2.1.5)
- NADPH + Arachidic acid => H2O + NADP + 8 H+ + levopimaradienal (rxn36365, EC 1.2.1.5)
- NADH + Arachidic acid => H2O + NAD + 8 H+ + levopimaradienal (rxn36366, EC 1.2.1.5)
- NADPH + Arachidonate => H2O + NADP + levopimaradienal (rxn36379, EC 1.2.1.5)
- NADH + Arachidonate => H2O + NAD + levopimaradienal (rxn36380, EC 1.2.1.5)
- NADPH + Icosenoic acid => H2O + NADP + 6 H+ + levopimaradienal (rxn36418, EC 1.2.1.5)
- NADH + Icosenoic acid => H2O + NAD + 6 H+ + levopimaradienal (rxn36419, EC 1.2.1.5)
- NADPH + 8,11,14-Icosatrienoate => H2O + NADP + 2 H+ + levopimaradienal (rxn36566, EC 1.2.1.5)
- NADH + 8,11,14-Icosatrienoate => H2O + NAD + 2 H+ + levopimaradienal (rxn36567, EC 1.2.1.5)
- NADPH + eicosatetraenoate => H2O + NADP + levopimaradienal (rxn36578, EC 1.2.1.5)
- NADH + eicosatetraenoate => H2O + NAD + levopimaradienal (rxn36579, EC 1.2.1.5)
- NADPH + 11Z, 13Z-eicosadienoate => H2O + NADP + 4 H+ + levopimaradienal (rxn36601, EC 1.2.1.5)
- NADH + 11Z, 13Z-eicosadienoate => H2O + NAD + 4 H+ + levopimaradienal (rxn36602, EC 1.2.1.5)
- NADPH + 11E, 13E-eicosadienoate => H2O + NADP + 4 H+ + levopimaradienal (rxn36603, EC 1.2.1.5)
- NADH + 11E, 13E-eicosadienoate => H2O + NAD + 4 H+ + levopimaradienal (rxn36604, EC 1.2.1.5)
- NADPH + (11Z,13E)-eicosadienoate => H2O + NADP + 4 H+ + levopimaradienal (rxn36605, EC 1.2.1.5)
- NADH + (11Z,13E)-eicosadienoate => H2O + NAD + 4 H+ + levopimaradienal (rxn36606, EC 1.2.1.5)
- NADPH + (11E,13Z)-eicosadienoate => H2O + NADP + 4 H+ + levopimaradienal (rxn36607, EC 1.2.1.5)
- NADH + (11E,13Z)-eicosadienoate => H2O + NAD + 4 H+ + levopimaradienal (rxn36608, EC 1.2.1.5)
Consumed in:
- NADPH + O2 + levopimaradienal => H2O + NADP + L-Pimaric acid (rxn24975, EC 1.14.13.-)
- NADPH + levopimaradienal => NADP + H+ + dehydroabietadienol (rxn36260, EC 1.1.1.71)
- NADH + levopimaradienal => NAD + H+ + dehydroabietadienol (rxn36261, EC 1.1.1.71)
- O2 + Reduced flavin + levopimaradienal <=> H2O + 2 H+ + L-Pimaric acid + Flavin (rxn43460)